Organism: Saccharomyces cerevisiae S288C
Source: YeastPathways SGD 22.5

Steps:
1. L-threonine <=> acetaldehyde + glycine (EC 4.1.2.48, 4.1.2.5)
   enzyme: L-threonine aldolase, encoded by GLY1 (YEL046C); cofactors: pyridoxal 5'-phosphate; evidence: experimental, PMID 9151955

Genes (1): GLY1

Pathway name: glycine biosynthesis IV

Identifier: GLYSYN-THR-PWY
Pathway class: Glycine Biosynthesis
Part of: superpathway of serine and glycine biosynthesis
Linked pathways: L-threonine -> superpathway of L-threonine biosynthesis
References: PMID 9163906
